ModelSEED model template for human. Each reaction is followed by the functional roles that bring it into a model.

H2O + CELB => 2 beta-D-Glucose (rxn00020; conditional)
  requires: Beta-glucosidase (EC 3.2.1.21) OR Periplasmic beta-glucosidase (EC 3.2.1.21)
beta-D-Glucose + ADPglucose <=> ADP + H+ + TRHL (rxn15876; gapfilling)
H2O + TRHL <=> 2 D-Glucose (rxn00007; conditional)
  requires: Trehalase (EC 3.2.1.28) OR Cytoplasmic trehalase (EC 3.2.1.28)
D-Glucose + ADPglucose <=> ADP + H+ + TRHL (rxn13954; conditional)
Phosphate + TRHL <=> D-Glucose + beta-D-Glucose 1-phosphate (rxn01966; conditional)
  requires: Trehalose phosphorylase (EC 2.4.1.64) AND Maltose phosphorylase (EC 2.4.1.8)
beta-D-Glucose 1-phosphate <=> beta-D-Glucose 6-phosphate (rxn01967; conditional)
  requires: Beta-phosphoglucomutase (EC 5.4.2.6) OR beta-phosphoglucomutase (EC 5.4.2.6)
H2O + UDP-glucose => 2 H+ + Glucose-1-phosphate + UMP (rxn00212; conditional)
  requires: UDP-sugar hydrolase (EC 3.6.1.45) OR UDP-sugar diphosphatase (EC 3.6.1.45)
ATP + H+ + Glucose-1-phosphate <=> ADP + alpha-D-glucose-1,6-biphosphate (rxn00696; conditional)
H2O + CELB => 2 D-Glucose (rxn00222; conditional)
  requires: Beta-glucosidase (EC 3.2.1.21)
D-Glucose + Amylose <=> Maltose (rxn15532; gapfilling)
H2O + Maltose => 2 D-Glucose (rxn00022; conditional)
  requires: Oligo-1,6-glucosidase (EC 3.2.1.10) OR Alpha-glucosidase (EC 3.2.1.20) OR Maltodextrin glucosidase (EC 3.2.1.20)
Phosphate + CELB <=> D-Glucose + Glucose-1-phosphate (rxn00698; conditional)
2 H+ + 2 Glucose-1-phosphate <=> D-Glucose + alpha-D-glucose-1,6-biphosphate (rxn00705; conditional)
H2O + Trehalose 6-phosphate <=> D-Glucose + D-glucose-6-phosphate (rxn00606; conditional)
  requires: Trehalose-6-phosphate hydrolase (EC 3.2.1.93)
Phosphate + Maltose <=> D-Glucose + beta-D-Glucose 1-phosphate (rxn01132; conditional)
  requires: Trehalose phosphorylase (EC 2.4.1.64) AND Maltose phosphorylase (EC 2.4.1.8)
Phosphate + Maltose => beta-D-Glucose 1-phosphate + alpha-D-Glucose (rxn15222; gapfilling)
Amylose + alpha-D-Glucose <=> alpha-Maltose (rxn15533; gapfilling)
H2O + alpha-Maltose => 2 alpha-D-Glucose (rxn15010; gapfilling)
ADPglucose + alpha-D-Glucose <=> ADP + H+ + TRHL (rxn15877; gapfilling)
TRHL + Protein N-pros-phosphohistidine <=> Trehalose 6-phosphate + Protein histidine (rxn11965; conditional)
H2O + Trehalose 6-phosphate => Phosphate + TRHL (rxn02004; conditional)
  requires: Trehalose-6-phosphate phosphatase (EC 3.1.3.12)
H2O + TRHL => 2 alpha-D-Glucose (rxn15002; gapfilling)
H2O + Brachiose => beta-D-Glucose + alpha-D-Glucose (rxn15233; gapfilling)
H2O + Cellohexaose => beta-D-Glucose + Cellopentaose (rxn15522; gapfilling)
H2O + Cellohexaose => Cellopentaose + alpha-D-Glucose (rxn15523; gapfilling)
H2O + alpha-Cellobiose => 2 alpha-D-Glucose (rxn15033; gapfilling)
H2O + Trehalose 6-phosphate => alpha-D-Glucose + alpha-D-Glucose 6-phosphate (rxn15073; gapfilling)
H2O + alpha-D-Glucose 6-phosphate <=> Phosphate + alpha-D-Glucose (rxn15250; gapfilling)
H2O + maltose-6-phosphate => alpha-D-Glucose + alpha-D-Glucose 6-phosphate (rxn15075; gapfilling)
UDP-glucose + alpha-D-Glucose 6-phosphate <=> UDP + H+ + Trehalose 6-phosphate (rxn15362; gapfilling)
UDP-glucose + D-fructose-6-phosphate <=> UDP + H+ + 6-Phosphosucrose (rxn00553; conditional)
H2O + 6-Phosphosucrose <=> Phosphate + Sucrose (rxn00578; conditional)
Phosphate + Sucrose <=> D-Fructose + Glucose-1-phosphate (rxn00577; conditional)
  requires: Sucrose phosphorylase (EC 2.4.1.7)
UDP-glucose + D-Fructose <=> UDP + H+ + Sucrose (rxn00579; conditional)
FAD + Sucrose <=> FADH2 + 3-Ketosucrose (rxn00580; conditional)
  requires: glucoside 3-dehydrogenase (EC 1.1.99.13)
H2O + ADPglucose <=> AMP + 2 H+ + Glucose-1-phosphate (rxn00697; conditional)
H+ + Glucose-1-phosphate + 1,3-Bisphospho-D-glycerate <=> 3-Phosphoglycerate + alpha-D-glucose-1,6-biphosphate (rxn01215; conditional)
H2O + GDP-glucose <=> 2 H+ + Glucose-1-phosphate + GMP (rxn00919; conditional)
Phosphate + alpha-Cellobiose => Glucose-1-phosphate + alpha-D-Glucose (rxn15097; gapfilling)
Phosphate + beta-Cellobiose => Glucose-1-phosphate + beta-D-Glucose (rxn15098; gapfilling)
H2O + beta-Cellobiose => 2 beta-D-Glucose (rxn15007; gapfilling)
Phosphate + TRHL => beta-D-Glucose + beta-D-Glucose 1-phosphate (rxn15359; gapfilling)
Phosphate + TRHL => beta-D-Glucose 1-phosphate + alpha-D-Glucose (rxn15360; gapfilling)
H2O + Cellohexaose <=> D-Glucose + Cellopentaose (rxn03488; conditional)
H2O + Starch <=> D-Glucose + Amylose (rxn06094; conditional)
Phosphate + Starch <=> Glucose-1-phosphate + Amylose (rxn06096; conditional)
H2O + Cyclomaltodextrin <=> Maltodextrin (rxn06316; conditional)
UDP-glucose + beta-D-Fructose 6-phosphate <=> UDP + H+ + 6-Phosphosucrose (rxn15062; gapfilling)
H2O + 6-Phosphosucrose <=> D-glucose-6-phosphate + D-Fructose (rxn02760; conditional)
  requires: Sucrose-6-phosphate hydrolase (EC 3.2.1.B3)
H2O => alpha-D-Glucose (rxn15251; gapfilling)
H2O + Starch => alpha-Maltose + Maltodextrin (rxn15299; gapfilling)
alpha-Maltose <=> TRHL (rxn15225; gapfilling)
Maltose <=> TRHL (rxn01134; conditional)
  requires: Trehalose synthase (EC 5.4.99.16)
H2O => alpha-Cellobiose (rxn15376; gapfilling)
H2O => beta-Cellobiose (rxn15377; gapfilling)
(nothing) => H2O (rxn15543; gapfilling)
H2O + Starch <=> TRHL (rxn16841; gapfilling)
H2O + maltose-6-phosphate => D-Glucose + D-glucose-6-phosphate (rxn00607; conditional)
  requires: Maltose-6'-phosphate glucosidase (EC 3.2.1.122)
Sucrose + Protein N-pros-phosphohistidine <=> 6-Phosphosucrose + Protein histidine (rxn05899; conditional)
UDP-glucose + ROH <=> UDP + H+ + D-Glucoside (rxn06402; conditional)
H2O + D-Glucoside <=> D-Glucose + ROH (rxn06403; conditional)
Maltose + Protein N-pros-phosphohistidine <=> maltose-6-phosphate + Protein histidine (rxn06592; conditional)
H2O + Maltose => 2 alpha-D-Glucose (rxn15011; gapfilling)
H2O + Sucrose => alpha-D-Glucose + beta-D-Fructose (rxn15069; gapfilling)
alpha-Maltose + Protein N-pros-phosphohistidine => maltose-6-phosphate + Protein histidine (rxn15448; gapfilling)
ATP + Maltose => ADP + H+ + alpha-Maltose 1-phosphate (rxn16790; gapfilling)
alpha-Maltose 1-phosphate <=> Phosphate + 2 Amylose (rxn16840; gapfilling)
ATP + alpha-Maltose => ADP + H+ + alpha-Maltose 1-phosphate (rxn16791; gapfilling)

These steps belong to the pathway Starch and sucrose metabolism.